GRB2-IRS-SHC complex

Organism: Homo sapiens
Cofactors: Phosphate, Phosphate

Reactions it takes part in
Insulin receptor substrate 1 with Phosphorylation + SHC-transforming protein 1 with phosphorylation + Growth factor receptor-bound protein 2 => GRB2-IRS-SHC complex
GRB2-IRS-SHC complex + Son of sevenless homolog 1 => GRB2-SOS-IRS-SHC complex

Subunits
Insulin receptor substrate 1 (IRS1, UniProt P35568)
SHC-transforming protein 1 (SHC1, UniProt P29353)
Growth factor receptor-bound protein 2 (GRB2, UniProt P62993). Isoform GRB3-3 does not bind to phosphorylated epidermal growth factor receptor (EGFR) but inhibits EGF-induced transactivation of a RAS-responsive element. Isoform GRB3-3 acts as a dominant negative protein over GRB2 and by suppressing proliferative signals, may trigger active programmed cell death